Corticobasal ganglia–thalamocortical motor pathway model
Current and Emerging MR Methods and Outcome in Rodent Models of Parkinson’s Disease: A Review. Alexandra Petiet. Front Neurosci. 2021;15:583678. PMC8058186, F1

Schematic representation of the corticobasal ganglia–thalamocortical motor pathway model. (A) Normal pathway. (B) PD pathway. Red arrows correspond to glutamatergic excitatory projection neurons. Blue arrows correspond to GABAergic inhibitory projection neurons. D1, D2: striatal receptors. SNc, subtantia nigra pars compacta; SNr, subtantia nigra pars reticulata; STN, subthalamic nucleus; GPi, globus pallidus interna; GPe, globus pallidus externa; BG, basal ganglia. The direct (STR/GPi/TH), indirect (STR/GPe/STN/GPi/TH), and hyperdirect (cortex/STN) pathways are represented. Thick lines represent increased excitation/inhibition. Thin lines represent decreased excitation/inhibition. Dotted lines represent DA neuronal loss in the SNc.

Automatic matches of the figure's words to Homo sapiens gene names (unchecked): GPI, GYPE, EEF1A2
